EC 2.7.8.33: UDP-N-acetylglucosamine--undecaprenyl-phosphate N-acetylglucosaminephosphotransferase

Reaction catalysed:
- di-trans,octa-cis-undecaprenyl phosphate + UDP-N-acetyl-alpha-D-glucosamine = N-acetyl-alpha-D-glucosaminyl-di-trans,octa-cis-undecaprenyl diphosphate + UMP
Other names: UDP-GlcNAc:undecaprenyl-phosphate GlcNAc-1-phosphate transferase; undecaprenyl-phosphate alpha-N-acetylglucosaminyl 1-phosphate transferase
Comments:
- This enzyme catalyzes the synthesis of N-acetyl-alpha-D-glucosaminyl-diphospho-ditrans,octacis-undecaprenol, an essential lipid intermediate for the biosynthesis of various bacterial cell envelope components.
- The enzyme also initiates the biosynthesis of enterobacterial common antigen and O-antigen lipopolysaccharide in certain Escherichia coli strains, including K-12 and of teichoic acid in certain Gram-positive bacteria.
- Formerly EC 2.7.8.n2.
Class: Transferases (EC 2.-.-.-) > Transferring phosphorus-containing groups (EC 2.7.-.-) > Transferases for other substituted phosphate groups (EC 2.7.8.-)
Rhea reactions: di-trans,octa-cis-undecaprenyl phosphate + UDP-N-acetyl-alpha-D-glucosamine = N-acetyl-alpha-D-glucosaminyl-di-trans,octa-cis-undecaprenyl diphosphate + UMP (RHEA:28090)
Cofactors recorded on its proteins: Mg(2+) (11), Mn(2+) (11)
Pathways recorded on its proteins:
- Bacterial outer membrane biogenesis; LPS O-antigen biosynthesis (9)
- Bacterial outer membrane biogenesis; enterobacterial common antigen biosynthesis (7)
- Cell wall biogenesis; poly(glucopyranosyl N-acetylgalactosamine 1-phosphate) teichoic acid biosynthesis (1)
- Cell wall biogenesis; poly(glycerol phosphate) teichoic acid biosynthesis (1)
- Cell wall biogenesis; cell wall polysaccharide biosynthesis (1)

Swiss-Prot proteins (11 in 11 organisms):
- Bacillus subtilis (strain 168): tagO (O34753)
- Escherichia coli (strain K12): wecA (P0AC78)
- Escherichia coli O157:H7: wecA (Q8XAS7)
- Escherichia coli O6:H1 (strain CFT073 / ATCC 700928 / UPEC): wecA (P0AC79)
- Haemophilus influenzae (strain ATCC 51907 / DSM 11121 / KW20 / Rd): wecA (P45341)
- Pasteurella multocida (strain Pm70): wecA (Q9CNG8)
- Salmonella typhi: wecA (Q8Z386)
- Salmonella typhimurium (strain LT2 / SGSC1412 / ATCC 700720): wecA (Q9L6R7)
- Shigella flexneri: wecA (P0AC80)
- Thermotoga maritima (strain ATCC 43589 / DSM 3109 / JCM 10099 / NBRC 100826 / MSB8): wecA (Q9X1N5)
- Yersinia pestis: wecA (Q8ZAE1)
